A biochemical reaction

## Equation
Levoglucosan + NAD+ <=> 3-Dehydrolevoglucosan + NADH + H+

## Compounds
- NAD+ (C00003, C21H28N7O14P2)
- NADH (C00004, C21H29N7O14P2)
- H+ (C00080, H)
- Levoglucosan (C22350, C6H10O5)
- 3-Dehydrolevoglucosan (C22351, C6H8O5)

Name of this reaction: 1,6-anhydro-beta-D-glucopyranose:NAD+ 3-oxidoreductase
KEGG reaction R12713

## Enzymes
- levoglucosan dehydrogenase (EC 1.1.1.425)
